PhnG, PhnH, PhnI, PhnJ, PhnK, PhnL, PhnM, and. PhnP are thought to comprise a multisubunit COP lyase or,. alternatively, enzymes in a multistep pathway for alkylphosphonatew assimilation.The minimum size of the DNA required for the whole-cell C-P lyase activity has been determined to be a fragment encompassing the phnG to phnM genes. There is no requirement for the phnCDE-encoded phosphonate transport system, suggesting that cleavage of the C-P bond may occur on the outer surface of the inner membrane ( E. coli cells), releasing the carbon moiety into the periplasm.

These are the curators' notes on the SEED subsystem Alkylphosphonate utilization.